Reaction: 3'-Phosphoadenylyl sulfate + Quercetin 3,4'-bissulfate <-> Adenosine 3',5'-bisphosphate + Quercetin 3,4',7-trissulfate (SABIO-RK)
Pathways: Flavone and flavonol biosynthesis
KEGG Reaction: R06809